A pathway in Homo sapiens.

Interactions:
- MITF stimulates TRPM1 (PMID 14744763)
- TRPM1 binds TRPM3:TRPM1 complex (PMID 21278253)
- glutamate stimulates TRPM1
- Acetylcholine stimulates CHRNA7
- CHRNA7 leads to Nicotinic acteylcholine receptor opens ion channels upon binding
- GOLGA8T leads to Unknown function
- GOLGA8R leads to Unknown function
- GOLGA8Q leads to Unknown function
- GOLGA8H leads to Unknown function
- FAN1 binds FANCD2 (PMID 20603015)
- FAN1 binds FANCI (PMID 20671156)
- FAN1 leads to DNA interstrand crosslink repair
- KLF13 stimulates CCL5 (PMID 11477107)
- KLF13 binds CREBBP (PMID 11748222)
- KLF13 binds SERPINH1 (PMID 11748222)
- KLF13 binds KAT2B (PMID 11748222)
- KLF13 binds (HDAC1, SIN3A) (PMID 11477107)
- (HDAC1, SIN3A) inhibits Transcription (PMID 11477107)
- OTUD7A leads to [Deubiquitination] (PMID 20622874, 23827681)
- MTMR10 leads to Unknown function
- APBA2 binds STXBP1 (PMID 10833507)
- APBA2 binds STX1A (PMID 10833507)
- APBA2 binds STX1B (PMID 10833507)
- APBA2 binds APP (PMID 10833507)
- APBA2 binds RELA (PMID 10833507)
- APBA2 binds NECAB3 (PMID 10833507)
- TJP1 binds TJP3
- TJP1 binds TJP2 (PMID 17897942, 9792688)
- TJP1 binds OCLN (PMID 7798316, 11734628, 12023291, 12154091, 15183511, 18823282, 20200156)
- TJP1 binds CALM (CALM1) (PMID 7798316, 11734628, 12023291, 12154091, 15183511, 18823282, 20200156)
- TJP1 binds Claudins (PMID 7798316, 11734628, 12023291, 12154091, 15183511, 18823282, 20200156)
- TJP1 binds CGN (PMID 7798316, 11734628, 12023291, 12154091, 15183511, 18823282, 20200156)
- TJP1 binds CXADR (PMID 7798316, 11734628, 12023291, 12154091, 15183511, 18823282, 20200156)
- TJP1 binds GJC2 (PMID 7798316, 11734628, 12023291, 12154091, 15183511, 18823282, 20200156)
- TJP1 binds GJD3 (PMID 7798316, 11734628, 12023291, 12154091, 15183511, 18823282, 20200156)
- TJP1 binds UBN1 (PMID 7798316, 11734628, 12023291, 12154091, 15183511, 18823282, 20200156)
- TJP1 binds CDC42BPB (PMID 20093627, 21240187)
- TJP1 binds MYZAP (PMID 20093627, 21240187)
- TJP1 binds GJA1 (PMID 18636092)
- TJP1 binds ANKRD2 (PMID 22016770)
- TJP1 binds F-actin (PMID 9792688)
- TJP1 binds DNMBP (PMID 17015620)
- TJP1 binds SPEF1 (PMID 31473225)
- ENTREP2 leads to Unknown function
- NSMCE3 binds SLF2:SMC5:EID3:NSMCE1:NSMCE2:NSMCE3:SMC6:SLF1:SMC5-SMC6 SUMO ligase complex complex (PMID 20864041, 27427983)
- GOLGA8J leads to Unknown function
- CHRNA7 needs RIC3 (PMID 15504725, 16120769)
- CANX stimulates CHRNA7 (PMID 32783947)
- LYPD6 inhibits CHRNA7 (PMID 27344019)
- (Ni²⁺, Mg²⁺, Ba²⁺, Ca²⁺, Mn²⁺, Na⁺) leads to (Na⁺, Ni²⁺, Mg²⁺, Ba²⁺, Ca²⁺, Mn²⁺) (catalysed by TRPM1; PMID 19436059, 21278253)
- Zn²⁺ leads to Zn²⁺ (catalysed by TRPM3:TRPM1 complex; PMID 21278253)

Also drawn, without a connecting line: MIR211

Genes and proteins (57): MIR211, SLF2, SMC5, EID3, NSMCE1, NSMCE2, NSMCE3, SMC6, SLF1, SERPINH1, RIC3, MYZAP, CHRNA7, RELA, FANCD2, TJP3, FANCI, TJP1, CDC42BPB, GJD3, OTUD7A, MITF, STX1A, TRPM1, GJC2, SPEF1, STX1B, GOLGA8T, STXBP1, TRPM3, HDAC1, GOLGA8H, OCLN, KLF13, NECAB3, FAN1, UBN1, SIN3A, CGN, CALM1, ANKRD2, CCL5, GJA1, APP, CANX, GOLGA8R, DNMBP, ENTREP2, KAT2B, GOLGA8Q, TJP2, MTMR10, LYPD6, GOLGA8J, CXADR, APBA2, CREBBP

Metabolites: glutamate (CHEBI:14321), Na⁺ (CHEBI:29101), Ni²⁺ (CHEBI:49786), Mg²⁺ (CHEBI:18420), Ba²⁺ (CHEBI:37136), Ca²⁺ (CHEBI:29108), Zn²⁺ (CHEBI:27363), Mn²⁺ (CHEBI:29035), Acetylcholine (HMDB00895)

Pathway name: 15q11q13 copy number variation
Homo sapiens pathway, WikiPathways WP5407
Classified as: disease pathway; chromosomal deletion syndrome; chromosomal duplication syndrome

Deletions or duplications of the region 15q11q13 are rare genetic copy number variations that have an increased risk of neuropsychiatric disorders. The most reported breakpoints are between chr15:29161368-30375967 (BP3-4) or chr15:29161368-32462776 (BP 3-5) (GRCh37). The chromosomal positions are taken from Kirov et al. 2014. 10.1016/j.biopsych.2013.07.022 and literature cited there.

Linked pathways: Deubiquitination
Diagram labels: dark; chr15:32462776 breakpoint 5; chr15:29161368 breakpoint 3; Cell
Notes on components:
- SMC5-SMC6 SUMO ligase complex: Complex portal
- NSMCE3: NDNL2, MAGEG1
- ENTREP2: FAM189A1, KIAA0574
- KAT2B: PCAF, P300/CBP-associated factor
References:
- Lansdell SJ et al. (2005) RIC-3 enhances functional expression of multiple nicotinic acetylcholine receptor subtypes in mammalian cells. Mol Pharmacol. PMID 16120769
- Williams ME et al. (2005) Ric-3 promotes functional expression of the nicotinic acetylcholine receptor alpha7 subunit in mammalian cells. J Biol Chem. PMID 15504725
- Lambert S et al. (2011) Transient receptor potential melastatin 1 (TRPM1) is an ion-conducting plasma membrane channel inhibited by zinc ions. J Biol Chem. PMID 21278253
- Otani T et al. (2006) Cdc42 GEF Tuba regulates the junctional configuration of simple epithelial cells. J Cell Biol. PMID 17015620
- Chen J et al. (2008) Domain-swapped dimerization of ZO-1 PDZ2 generates specific and regulatory connexin43-binding sites. EMBO J. PMID 18636092
- Liu T et al. (2010) FAN1 acts with FANCI-FANCD2 to promote DNA interstrand cross-link repair. Science. PMID 20671156
- Li X et al. (2004) Connexin47, connexin29 and connexin32 co-expression in oligodendrocytes and Cx47 association with zonula occludens-1 (ZO-1) in mouse brain. Neuroscience. PMID 15183511
- Cohen CJ et al. (2001) The coxsackievirus and adenovirus receptor is a transmembrane component of the tight junction. Proc Natl Acad Sci U S A. PMID 11734628
- Nielsen PA et al. (2002) Molecular cloning, functional expression, and tissue distribution of a novel human gap junction-forming protein, connexin-31.9. Interaction with zona occludens protein-1. J Biol Chem. PMID 12154091
- Kweon HJ et al. (2020) NACHO Engages N-Glycosylation ER Chaperone Pathways for α7 Nicotinic Receptor Assembly. Cell Rep. PMID 32783947
- Belgrano A et al. (2011) Multi-tasking role of the mechanosensing protein Ankrd2 in the signaling network of striated muscle. PLoS One. PMID 22016770
- Wu J et al. (2007) Domain-swapped dimerization of the second PDZ domain of ZO2 may provide a structural basis for the polymerization of claudins. J Biol Chem. PMID 17897942
- Furuse M et al. (1994) Direct association of occludin with ZO-1 and its possible involvement in the localization of occludin at tight junctions. J Cell Biol. PMID 7798316
- van der Crabben SN et al. (2016) Destabilized SMC5/6 complex leads to chromosome breakage syndrome with severe lung disease. J Clin Invest. PMID 27427983
- Doyle JM et al. (2010) MAGE-RING protein complexes comprise a family of E3 ubiquitin ligases. Mol Cell. PMID 20864041
- Miller AJ et al. (2004) Transcriptional regulation of the melanoma prognostic marker melastatin (TRPM1) by MITF in melanocytes and melanoma. Cancer Res. PMID 14744763
- Huo L et al. (2011) Cdc42-dependent formation of the ZO-1/MRCKβ complex at the leading edge controls cell migration. EMBO J. PMID 21240187
- Tapia R et al. (2019) Sperm Flagellar 1 Binds Actin in Intestinal Epithelial Cells and Contributes to Formation of Filopodia and Lamellipodia. Gastroenterology. PMID 31473225
- Fanning AS et al. (1998) The tight junction protein ZO-1 establishes a link between the transmembrane protein occludin and the actin cytoskeleton. J Biol Chem. PMID 9792688
- Mevissen TE et al. (2013) OTU deubiquitinases reveal mechanisms of linkage specificity and enable ubiquitin chain restriction analysis. Cell. PMID 23827681
- Lye MF et al. (2010) Insights into regulated ligand binding sites from the structure of ZO-1 Src homology 3-guanylate kinase module. J Biol Chem. PMID 20200156
- Arvaniti M et al. (2016) Functional interaction between Lypd6 and nicotinic acetylcholine receptors. J Neurochem. PMID 27344019
- Bremm A et al. (2010) Lys11-linked ubiquitin chains adopt compact conformations and are preferentially hydrolyzed by the deubiquitinase Cezanne. Nat Struct Mol Biol. PMID 20622874
- Oancea E et al. (2009) TRPM1 forms ion channels associated with melanin content in melanocytes. Sci Signal. PMID 19436059
- D'Atri F et al. (2002) Evidence for a functional interaction between cingulin and ZO-1 in cultured cells. J Biol Chem. PMID 12023291
- Lee DS et al. (2000) Regulation of X11L-dependent amyloid precursor protein metabolism by XB51, a novel X11L-binding protein. J Biol Chem. PMID 10833507
- Seeger TS et al. (2010) Myozap, a novel intercalated disc protein, activates serum response factor-dependent signaling and is required to maintain cardiac function in vivo. Circ Res. PMID 20093627
- Kaczynski J et al. (2001) The Sp1-like protein BTEB3 inhibits transcription via the basic transcription element box by interacting with mSin3A and HDAC-1 co-repressors and competing with Sp1. J Biol Chem. PMID 11477107
- Song CZ et al. (2002) Functional interaction between coactivators CBP/p300, PCAF, and transcription factor FKLF2. J Biol Chem. PMID 11748222
- Aho S et al. (2009) Characterization of the ubinuclein protein as a new member of the nuclear and adhesion complex components (NACos). Biol Cell. PMID 18823282
- MacKay C et al. (2010) Identification of KIAA1018/FAN1, a DNA repair nuclease recruited to DNA damage by monoubiquitinated FANCD2. Cell. PMID 20603015